# Sodium feredetate Drug Metabolism (PW132214)

Organism: Homo sapiens
Category: Metabolic

## Proteins
Solute carrier organic anion transporter family member 1B1 (SLCO1B1, Q9Y6L6)

## Compounds and other labels in the diagram
Liver; Sodium

## Description
Sodium feredetate is a drug that is not metabolized by the human body as determined by current research and biotransformer analysis. Sodium feredetate passes through the liver and is then excreted from the body mainly through the kidney.

## References
PMID 29126136